protein O-[N-acetyl]-glucosylation

2 reactions in ModelSEED biochemistry, ordered through shared intermediates.

1. unnamed reaction (rxn40663): H2O + D-Glc-NAc--Glycoproteins <=> N-acetyl-alpha-D-glucosamine + Glycoprotein-L-serine-or-L-threonine. EC 3.2.1.169
2. unnamed reaction (rxn45440): UDP-N-acetylglucosamine + Glycoprotein-L-serine-or-L-threonine <=> UDP + H+ + D-Glc-NAc--Glycoproteins

Classes: Protein Glycosylation; Protein Modification; Glycan Biosynthesis; Macromolecule Modification; Glycan Pathways; Carbohydrate Biosynthesis